Organism: Mus musculus
Source: CORUM
Purification: pull down
Reference: PMID 19481530

Subunits (3):
- Gps2 (G protein pathway suppressor 2): G protein pathway suppressor 2
- Nr1h3 (nuclear receptor subfamily 1, group H, member 3): Oxysterols receptor LXR-alpha
- Nr1h4 (nuclear receptor subfamily 1, group H, member 4): Bile acid receptor

Complex: GPS2-LXR-RXR complex
In wild type mice, LXR activation induced recruitment of a GPS2/LXR//RXR ternary complex on the ABCG1 promoter while triggering dissociation of GPS2, but not LXR/RXR, from the ABCA1 promoter (PMID: 19481530 ).
Synonyms: Gps2-Nr1h3-Nr1h4 complex
Functions: regulation of transcription from RNA polymerase II promoter; regulation of cholesterol efflux
